Caption: Biosynthetic pathway of scopoletin from glucose or lignin-derived aromatics. The compounds in the purple box are the two major monomers derived from lignin after pretreatment. The compound in the orange box is scopoletin, which is the target product produced by the microbial cell factory in this paper. TAL: tyrosine ammonia lyase; PAL: phenylalanine ammonia lyase; 4CL: 4-coumarate CoA ligase; FCS: feruloyl-CoA synthase; C4H: cinnamate-4-hydroxylase; HHA: 4-hydroxyphenylacetic acid 3-hydroxylase A; C3H: coumarate-3-hydroxylase; F6’H: feruloyl-CoA 6'-hydroxylase; C2'H: coumaroyl CoA 2'-hydroxylase; COSY: coumarin synthase; S8H: scopoletin 8-hydroxylase; CCoAOMT: caffeoyl-CoA O-methyltransferase; CYP82C4: cytochrome P450 family B2 subfamily C polypeptide 4 enzyme. Three consecutive arrows indicate multiple biosynthetic steps
Paper: Advances in biosynthesis of scopoletin. Bo-Tao He, et al. Microb Cell Fact. 2022;21:152. PMC9344664, F2
Pathway figure: Advances in biosynthesis of scopoletin
